capsule polysaccharide biosynthesis locus of Acinetobacter baumannii (PUL0073)

Experimentally studied polysaccharide utilization locus (dbCAN-PUL).
Substrate: capsule polysaccharide
Direction: biosynthesis
Organism: Acinetobacter baumannii
Genome: APOF01000020, 103755-129611
Loci: wzc-wzb-wza-gna-psaA-psaB-psaC-psaG-psaH-psaF-wzx-kpsS2-wzy-gtr5-itrA3-galU-ugd-gpi-gne1-pgm
Evidence: sugar utilization assay, NMR, sequence homology analysis
PMID: 30664967
CAZyme families: GT2
Paper: Production of the K16 capsular polysaccharide by Acinetobacter baumannii ST25 isolate D4 involves a novel glycosyltransferase encoded in the KL16 gene cluster. 30664967, Int J Biol Macromol. 2019 May 1;128:101-106. doi: 10.1016/j.ijbiomac.2019.01.080. Epub 2019 Jan 18.

A new capsular polysaccharide (CPS) biosynthesis gene cluster, KL16, was found in the genome sequence of a clinical Acinetobacter baumannii ST25 isolate, D4. The variable part of KL16 contains a module of genes for synthesis of 5,7-diacetamido-3,5,7,9-tetradeoxy-l-glycero-l-manno-non-2-ulosonic acid (5,7-di-N-acetylpseudaminic acid, Pse5Ac7Ac), a gene encoding ItrA3 that initiates the CPS synthesis with d-GlcpNAc, and two glycosyltransferase (Gtr) genes. The K16 CPS was studied by sugar analysis and Smith degradation along with 1D and 2D (1)H and (13)C NMR spectroscopy, and shown to be built up of linear trisaccharide repeats containing d-galactose (d-Gal), N-acetyl-d-glucosamine (d-GlcNAc), and Pse5Ac7Ac. The d-Galp residue is linked to the d-GlcpNAc initiating sugar via a beta-(1 --> 3) linkage evidently formed by a Gtr5 variant, Gtr5(K16), encoded in KL16. This reveals an altered or relaxed substrate specificity of this variant as the majority of Gtr5-type glycosyltransferases have previously been shown to form a beta-d-Galp-(1 --> 3)-d-GalpNAc linkage. The beta-Psep5Ac7Ac-(2 --> 4)-d-Galp linkage is predicted to be formed by the other glycosyltransferase, Gtr37, which does not match members of any known glycosyltransferase family.

Genes in order:

F996_03576, 1-1662 (-): transporter, TC 2.A.14.1.1
F996_03577, 2042-3412 (+)
F996_03578, 3456-4472 (-)
F996_03579, 4465-6135 (-)
F996_03580, 6132-7394 (-)
F996_03581, 7510-8385 (-)
F996_03582, 8410-9030 (-): transporter, TC 9.B.18.1.2
F996_03583, 9043-9873 (-): CAZyme, GT2 + GT2_Glycos_transf_2
F996_03584, 9946-10926 (-)
F996_03585, 10972-12408 (-)
F996_03586, 12386-13639 (-)
F996_03587, 13636-14676 (-)
F996_03588, 14703-15602 (-)
F996_03589, 15595-16677 (-)
F996_03590, 16674-17363 (-)
F996_03591, 17366-18526 (-): signal transduction protein, Aminotran_1_2
F996_03592, 18528-19526 (-): transporter, TC 9.B.18.2.1
F996_03593, 19573-20847 (-)
F996_03594, 21203-22303 (+): transporter, TC 1.B.18.3.1
F996_03595, 22308-22736 (+)
F996_03596, 22756-24942 (+): transporter, TC 8.A.3.3.2
F996_03597, 25135-25857 (+)